Reaction: 4-aminobenzoyl-CoA = Candicidin D
Not balanced or not checked.
Compounds:
- 4-aminobenzoyl-CoA (MNXM12579; chebi:188497), C28H37N8O17P3S, charge -4, SMILES CC(C)(COP(=O)([O-])OP(=O)([O-])OC[C@H]1O[C@@H](N2C=NC3=C2N=CN=C3N)[C@H](O)[C@@H]1OP(=O)([O-])[O-])[C@@H](O)C(=O)NCCC(=O)NCCSC(=O)C1=CC=C(N)C=C1
- Candicidin D (MNXM736376; keggC:C06690), C59H84N2O18, charge 0, SMILES CC1/C=C/C=C/C=C/C=C/C=C/C=C/C=C/C(OC2O[C@H](C)[C@@H](O)[C@H](N)[C@@H]2O)CC2OC(O)(CC(O)CC(O)CC(O)CC(=O)CCCC(=O)CC(=O)OC1C(C)CC(C)C(O)CC(=O)C1=CC=C(N)C=C1)CC(O)C2C(=O)O

The same reaction in each source database:
- ModelSEED: PABA -CoA = FR-008-III

Names: RXN-12162.c

Source identifiers: ModelSEED rxn22485
MetaNetX MNXR176291
